# lisuride
Type: synthetic organic, approved drug

Targets:
1. 5-HT1A receptor [HTR1A] (agonist, full agonist; pKi 9.7-9.8; human; PMID 9550290, 9205951, 12388666)
2. 5-HT1B receptor [HTR1B] (agonist, partial agonist; pKi 7.7; human; PMID 12388666)
3. 5-HT1D receptor [HTR1D] (agonist, partial agonist; pKi 9.0; human; PMID 12388666)
4. 5-HT2A receptor [HTR2A] (agonist, partial agonist; pKi 8.6; human; PMID 12388666)
5. 5-HT2B receptor [HTR2B] (antagonist; pKi 8.9; human; PMID 12388666)
6. 5-HT2C receptor [HTR2C] (agonist, partial agonist; pKi 7.9-8.3; human; PMID 12388666, 10217294, 10611640)
7. 5-HT6 receptor [HTR6] (agonist, partial agonist; pKi 8.0-8.1; human; PMID 9730917, 9284367)
8. 5-HT6 receptor [Htr6] (agonist, partial agonist; pKi 7.5-8.3; rat; PMID 7680751, 9225298, 9798944, 9730917)
9. 5-HT7 receptor [Htr7] (agonist, full agonist; pKi 8.2-9.3; rat; PMID 8394362, 8397408)
10. α1A-adrenoceptor [ADRA1A] (antagonist; pKi 7.9-8.3; human; PMID 12388666, 32608144)
11. α2A-adrenoceptor [ADRA2A] (antagonist; pKi 9.0-10.3; human; PMID 10531390, 18403719, 35224877)
12. α2B-adrenoceptor [ADRA2B] (antagonist; pKi 8.5-9.9; human; PMID 12388666, 35224877)
13. α2C-adrenoceptor [ADRA2C] (antagonist; pKi 9.3-9.9; human; PMID 12388666, 9227000, 35224877)
14. D1 receptor [DRD1] (agonist, partial agonist; pKi 7.2; human; PMID 12388666)
15. D2 receptor [DRD2] (agonist, partial agonist; pKi 9.2-9.5; human; PMID 12388666)
16. D3 receptor [DRD3] (agonist, partial agonist; pKi 9.6; human; PMID 12388666)
17. D4 receptor [DRD4] (agonist, partial agonist; pKi 8.3; human; PMID 12388666)
18. D5 receptor [DRD5] (agonist, partial agonist; pKi 8.5; human; PMID 12388666)